Prorenoate potassium (USAN/INN)
KEGG drug D05640

## Properties
- Formula: C23H31O4. K
- Exact mass: 410.1859
- Mol weight: 410.59

## Efficacy
- Diuretic, Aldosterone antagonist

## Targets
- NR3C2 (MR)

## Pathways of the targets
- Aldosterone-regulated sodium reabsorption (hsa04960)

## Class
- Cardiovascular agent
- DG03231  Antihypertensive
- DG01676  Aldosterone antagonist
- DG01885  Potassium-sparing diuretic

## Classification
- Drug groups > Cardiovascular agent > DG03231  Antihypertensive > DG01676  Aldosterone antagonist
- Drug groups > Cardiovascular agent > DG01885  Potassium-sparing diuretic
- Target-based classification of drugs > Nuclear receptors > Estrogen like receptors > 3-Ketosteroid receptor > NR3C2 (MR)

## Cross-references
- CAS: 49847-97-4
- PubChem: 47207302
- LigandBox: D05640
- J-GLOBAL: J37.272B
